Casini2022 - Methanothermobacter marburgensis Marburg (BioModels MODEL2211290003): Sugar Biosynthesis (dTDP-L-rhamnose biosynthesis)
Organism: Methanothermobacter marburgensis str. Marburg
4 reactions and 4 genes.

1. Glucose-1-phosphate thymidylyltransferase (G1PTT), EC 2.7.7.24
   dTTP, Deoxythymidine triphosphate, Deoxythymidine 5'-triphosphate, TTP + D-Glucose 1-phosphate, alpha-D-glucopyranose 1-phosphate ⇌ dTDP-D-glucose, dTDP-?-D-glucose + Diphosphate  (cytosol)
   Genes: ISG34_01810

2. dTDP-glucose 4,6-dehydratase (TDPGDH), EC 4.2.1.46
   dTDP-D-glucose, dTDP-?-D-glucose → dTDP-4-dehydro-6-deoxy-?-D-glucopyranose, DTDP-4-dehydro-6-deoxy-D-glucose + H2O  (cytosol)
   Genes: ISG34_01800

3. RmlC: dTDP-4-dehydrorhamnose 3,5-epimerase (TDPDRE), EC 5.1.3.13
   dTDP-4-dehydro-6-deoxy-?-D-glucopyranose, DTDP-4-dehydro-6-deoxy-D-glucose ⇌ DTDP-4-dehydro-6-deoxy-L-mannose, dTDP-4-dehydro-beta-L-rhamnose  (cytosol)
   Genes: ISG34_01805

4. dTDP-4-dehydrorhamnose reductase (TDPDRR), EC 1.1.1.133
   DTDP-4-dehydro-6-deoxy-L-mannose, dTDP-4-dehydro-beta-L-rhamnose + Intracellular proton, H+_c + NADPH ⇌ dTDP-beta-L-rhamnose, DTDP-L-rhamnose + NADP+, coenzyme II  (cytosol)
   Genes: ISG34_01815